Larocque2014 - Metabolic reconstruction of Clostridium difficile pathogenic strain 630 (iMLTC806cdf) (BioModels MODEL1409240004): Biomass Equation
Organism: Clostridioides difficile 630
8 reactions.

reaction | equation | compartment | EC | gene rule | PMID
RNA synthesis | H2O + 1.146 ATP + 0.892 UTP + 0.548 GTP + 0.329 CTP => 1.25 phosphate + 1.25 ADP + diphosphate + ribonucleic acid | cytosol | - | - | -
Biomass Reaction | 40 H2O + 40 ATP + 0.4 protein + 0.12 ribonucleic acid + 0.03 deoxyribonucleic acid + 0.07 lipid + 0.24 Cell Wall + 0.14 Solute Pools => 40 phosphate + 40 ADP + Biomass | cytosol | - | - | -
DNA synthesis | H2O + 4.39 ATP + 0.44 dGTP + 0.44 dCTP + 1.075 dATP + 1.075 dTTP => 4.39 phosphate + 4.39 ADP + diphosphate + deoxyribonucleic acid | cytosol | - | - | -
Peptidoglycan synthesis | H2O + 4.425 ATP + 1.064 UDP-alpha-N-acetyl-D-glucosamine + 1.064 UDP-N-acetylmuramoyl-L-alanyl-D-glutamyl-meso-2,6-diaminopimelyl-D-alanyl-D-alanine => 4.425 phosphate + 4.425 ADP + 1.106 UDP + 1.106 D-alanine + Cross-linked peptidoglycan | cytosol | - | - | -
Cell wall synthesis | 0.019 teichoic acid + 0.363 Cross-linked peptidoglycan => Cell Wall | cytosol | - | - | -
Protein synthesis | H2O + 0.517 L-glutamate + 39.94 ATP + 0.304 L-phenylalanine + 0.636 L-leucine + 0.442 glycine + 0.441 L-asparagine + 0.399 L-aspartate + 0.19 L-methionine + 0.192 L-proline + 0.375 L-alanine + 0.457 L-serine + 0.167 L-glutamine + 0.637 L-lysine + 0.087 L-cysteine + 0.462 L-valine + 0.693 L-isoleucine + 0.286 L-tyrosine + 0.344 L-threonine + 0.225 L-arginine + 0.095 L-histidine + 0.043 L-tryptophan => 39.94 phosphate + 39.94 ADP + protein | cytosol | - | - | -
Lipid composition | 0.0765 menaquinone + 0.0115 3-D-glucosyl-1,2-diacylglycerol + 0.0688 diglucosyl-diacylglycerol + 0.4588 L-1-phosphatidylglycerol-phosphate + 0.0574 3-phosphatidyl-1'-(3'-O-L-lysyl)glycerol + 0.1912 1,2-Diacyl-sn-glycerol + 0.0574 cardiolipin + 0.0344 lipoteichoic acid => lipid | cytosol | - | - | -
Solute Pool | 0.00033 acetyl-CoA + 0.0004 CoA + 0.5256 L-glutamate + 0.9947 phosphate + 0.0008 ATP + 0.0043 L-phenylalanine + 0.01433 NAD+ + 0.00033 NADH + 0.4775 alpha-D-glucose + 0.00267 NADPH + 0.00087 NADP+ + 0.0222 L-leucine + 0.00067 FAD + 0.0398 glycine + 0.5959 L-aspartate + 0.0222 L-methionine + 0.1293 L-proline + 0.1161 L-alanine + 0.756 L-serine + 0.0086 L-glutamine + 0.0405 L-lysine + 0.0162 L-valine + 0.0481 L-isoleucine + 0.0156 L-threonine + 0.0288 L-arginine + 0.0169 L-histidine + 0.0017 thymine + 0.0001 L-citrulline => Solute Pools | cytosol | - | - | -